Regulon: ArsR regulon
Organism: Desulfovibrio salexigens DSM 2638
Source: RegPrecise 3
Regulator type: Transcription factor
Regulation mode: repressor
Size: 4 genes in 3 operons
Method: comparative genomics reconstruction; positions are relative to the first gene's start codon
Biological process: Arsenic resistance
Effector: Arsenate
Regulator family: ArsR
Regulator locus tag: Desal_3295
Regulog: ArsR - Desulfovibrionales

Regulated operons:
Operon Desal_3294-Desal_3293
  Sites: AGTTTCGTATTTGGCAAAAT at -39 (score 4.3); ATTTGGCAAAATATAAAGAC at -31 (score 4.9)
  Desal_3294: permease
  Desal_3293: hypothetical protein
Operon arsC
  Sites: GTTTTCCTCTTTGGCAAAAT at -38 (score 4.6); CTTTGGCAAAATATCCAAAC at -30 (score 5.3)
  arsC (Desal_2313): Arsenate reductase (EC 1.20.4.1)
Operon arsR
  Sites: ATTTTTATATTTTGCCAAAC at -42 (score 5.4); ATTTTGCCAAACAGGAAAGT at -34 (score 4.8)
  arsR (Desal_3295): ArsR family transcriptional regulator
